AlphaE beta7 integrin cell surface interactions

Organism: Homo sapiens
Source: NCI-Nature Pathway Interaction Database integrin7_pathway

Steps:

1. Complex assembly
Inputs: E-cadherin (CDH1) + alphaE/beta7 Integrin [integral to membrane]
Outputs: alphaE/beta7 Integrin/E-cadherin [integral to membrane]
Where:
  alphaE/beta7 Integrin = complex of alphaE Integrin (ITGAE), beta7 Integrin (ITGB7)
  alphaE/beta7 Integrin/E-cadherin = complex of alphaE Integrin (ITGAE), beta7 Integrin (ITGB7), E-cadherin (CDH1)
PMID: 17325197, 7969453, 16002701, 11413131

Members (3): CDH1, ITGAE, ITGB7